Regulon: YJL206C regulon
Species: Saccharomyces cerevisiae S288c
Database: YEASTRACT+
Systematic name: YJL206C
Product: uncharacterized protein
Targets: 172 genes: 52 with DNA binding evidence, 121 with expression evidence, 1 with both
Sign: positive means that the factor raises the gene's expression

Chip-on-chip (direct evidence; Harbison 2004, PMID 15343339). Strain S288c. Condition: YPD medium; mid-log phase. Genes bound (29):
ARC40, VHC1, SEC5, TAF10, GLY1, YEL045C, IES6, MAG1, DDI1, YGL262W, YHL008C, DAP2, CCP1, GPT2, RCF2, YNR071C, HXT17, FDH1, YOR389W, YPL278C, YPL277C, HST2, CIP1, CMR3, YAR047C,
YBR012C, YBR013C, YPL276W, FDH2

Chip-on-chip (direct evidence; Lee 2002, PMID 12399584). Strain S288c. Condition: YPD medium; mid-log phase. Genes bound (36):
YSW1, ARC40, SPO23, YDL177C, SEC5, SUP35, YEL045C, COS12, ELP2, YHL008C, DAP2, CFD1, CDC6, SRX1, LHS1, CSE4, CCP1, CIN4, YMR320W, DSL1, PHO91, TIM23, PDR18, YNR071C, HXT17,
NGL1, YOR387C, FDH1, YPL277C, PMA2, HST2, CMR3, PZF1, SWH1, YAR047C, ECM2

Microarray analysis - WT vs TF Deletion (indirect evidence; Reimand 2010, PMID 20385592). Strain BY4741; S288C; R1158. Condition: Standard YPD conditions Dataset ewxtracted from The Longhorn Array Database (LAD). Transcription factor gene deletion. Genes positively regulated (71):
PAU8, MAK32, ARE1, YCR050C, CDC39, RPO21, NOP1, YDR008C, YDR094W, KIN1, RGP1, CFT1, GIC2, YER152C, OXA1, YFR006W, HUR1, AFT1, BIO2, YCK1, IMD2, PAU1, INO1, IRC9, MRX12,
TGL1, YKL030W, ICT1, REA1, YLR152C, YLR177W, YLR345W, CNA1, PAU4, ALO1, MSN2, HFD1, SIP5, EAR1, TRM732, TDA1, YNL235C, TDA7, DMA2, RPC19, APP1, VPS27, ACC1, DBP6, AGA1,
MCH4, WSC3, YOL075C, WHI2, DDP1, FRT1, MSC6, SCP1, MRS6, ATF1, GCR1, RGL1, SWI1, SEC8, YPR077C, PRM9, YAR075W, YBL077W, PIN4, TOK1, YBR219C

Microarray analysis - WT vs TF Deletion (indirect evidence; Reimand 2010, PMID 20385592). Strain BY4741; S288C; R1158. Condition: Standard YPD conditions Dataset ewxtracted from The Longhorn Array Database (LAD). Transcription factor gene deletion. Genes negatively regulated (50):
PHO5, RXT2, BIK1, NUR1, PHM6, RRP17, NOP16, CDC26, TAN1, CGR1, YGR064W, PAC10, YGR164W, PXR1, SPL2, PHO12, AIM20, RRT14, DPH1, SNL1, ALB1, CYC1, YKL177W, EBP2, DBP7,
PRP19, SDO1, FYV7, SMD3, SSP120, RPS30A, TSR2, YML108W, MFT1, MSS1, RCH1, YNL324W, MRX6, PGA2, MPP6, NOG2, RRI2, BUD21, TMA16, TIM18, YPL108W, EGD1, ASA1, ECM2, NET1
